CAPNS2: innate immunity interactions
Curated in InnateDB. Organism: Homo sapiens.

- APP physically associates with CAPNS2 (physical association). protein array, PMID 21832049